Pathway figure: Pathways summary showing identified kinases in BTV infected cells
Paper: Phosphoproteomic Analysis Reveals the Importance of Kinase Regulation During Orbivirus Infection. Bjorn-Patrick Mohl, et al. Mol Cell Proteomics. 2017 Nov;16(11):1990-2005. PMC5672004, F8
Candidate Homo sapiens genes, from OCR of the figure and alias matching: DAPK1, PASK, EEF1A1, PAK2, PLK3, BAD

Caption: A schematic representation of pathways summary showing identified kinases in BTV infected cells. A, Protein kinase A (PKA) activity may contribute to apoptosis inhibition and arrest of cell proliferation, extending the duration of viral replication. Validation experiments confirmed the importance of PKA activity for BTV replication. B, BTV infection induces autophagy. Death-associated protein kinase 1 (DAPK1) activity was identified and may contribute to autophagy induction during BTV infection. C, PAS Domain Containing Serine/Threonine Kinase (PASK) activity increased during BTV infection, possibly increasing translation efficiency during viral protein synthesis. D, Apoptosis is known to be controlled during BTV infection. Several kinases were identified as regulated by BTV infection which may contribute to the inhibition of apoptosis, these include ribosomal protein S6 kinase beta-1 (p70S6K), ribosomal protein S6 kinase A1 and 3 (RPS6KA1 and 3), p21-activated protein kinase 2 (PAK2), protein kinase C delta type (PKCD) activation and polo-like kinase 3 (PLK3). Inset shows various symbols: phosphorylation events, pathway activation, inhibition and down-regulation. A yellow shadow shows known kinase activity and a purple shadow depicts novel kinase activity.
